A compound

## Properties
Formula: (C2H4O)n

## Reactions
this compound + Oxygen <=> Oxidized polyvinyl alcohol + Hydrogen peroxide (R03135, EC 1.1.3.30)
this compound + Ferricytochrome c <=> Oxidized polyvinyl alcohol + Ferrocytochrome c + H+ (R03136, EC 1.1.2.6)

The compound described above: Polyvinyl alcohol
KEGG compound C00980
Also called: PVA

## Comment
Same as: D02320

## Cross-references
CAS: 9002-89-5
PubChem: 4229
